L-methionine biosynthesis via salvage pathway in Trypanosoma brucei brucei (strain 927/4 GUTat10.1)

Class: Amino-acid biosynthesis

Sub-pathway: L-methionine from S-methyl-5-thio-alpha-D-ribose 1-phosphate
Step 1 of 6: Methylthioribose-1-phosphate isomerase, gene Tb11.01.2780, UniProt Q383H9, EC 5.3.1.23
  5-(methylsulfanyl)-alpha-D-ribose 1-phosphate = 5-(methylsulfanyl)-D-ribulose 1-phosphate [RHEA:19989]
  Location: Cytoplasm. Nucleus
  Function: Catalyzes the interconversion of methylthioribose-1-phosphate (MTR-1-P) into methylthioribulose-1-phosphate (MTRu-1-P).
  Evidence for the pathway: by sequence model
